Text mining of the figure suggests these Homo sapiens genes: ADCY3, ADCY5, GRK2, ADCY4, ADCY2, ADCY1, ADCY9, ADCY6, ADCY10, ADCY8, ADCY7

Caption: Classical pathway of β2adrenergic receptor (β2AR) activating Gαsprotein, which in turn activates the conversion of ATP in cAMP by the adenylate cyclase (AC). An alternative signaling pathway involves Gαi protein. G-protein-linked receptor kinase 2 (GRK2) and β-Arrestin participate in the desensitization process of the receptor.
Paper: Pinpointing beta adrenergic receptor in ageing pathophysiology: victim or executioner? Evidence from crime scenes. Gaetano Santulli, et al. Immun Ageing. 2013;10:10-10. PMC3763845, F1
Pathway figure: Classical pathway of B2adrenergic receptor (B2AR) activating GAsprotein, which in turn activates the conversion of ATP in cAMP by the adenylate cyclase (AC)
